Organism: Homo sapiens

Receptors in cell-cell communication lists:
- NRP2 (Neuropilin-2): listed by Baccin 2019 (via LIANA), CellPhoneDB (via LIANA), CellPhoneDB v5, CellTalkDB, ConnectomeDB2025, EMBRACE (via LIANA), HPMR (via LIANA), ICELLNET (via LIANA), ICELLNET v2, LRdb, NicheNet v1, NicheNet v2, OmniPath ligrecextra, Ramilowski 2015, Raredon 2019, connectomeDB2020, iTALK; Signaling by Semaphorin; ligand-receptor; Semaphorin; secreted ligand; literature supported; stimulation; Semaphorins; PMID 29067024, 25068647, 15721238, 9883722, 26156437, 9331348, 9856463, 16816121, 20387901
- NRP1 (Neuropilin-1): listed by Baccin 2019 (via LIANA), CellTalkDB, Cellinker (via LIANA), ConnectomeDB2025, EMBRACE (via LIANA), LIANA consensus, LRdb, NicheNet v1, NicheNet v2, OmniPath ligrecextra, Ramilowski 2015, connectomeDB2020, iTALK; secreted ligand; literature supported; predicted; PMID 9883722, 15802023, 9331348, 26633812, 20387901
- PLXNA3 (Plexin-A3): listed by Baccin 2019 (via LIANA), CellTalkDB, ConnectomeDB2025, EMBRACE (via LIANA), HPMR (via LIANA), LRdb, NicheNet v1, NicheNet v2, OmniPath ligrecextra, Ramilowski 2015, connectomeDB2020, iTALK; secreted ligand; inferred from the human pair; literature supported; stimulation; PMID 15721238, 25143608
- PLXNA1 (Plexin-A1): listed by CellTalkDB, ConnectomeDB2025, EMBRACE (via LIANA), LRdb, NicheNet v2, OmniPath ligrecextra, Ramilowski 2015, iTALK; putative; PMID 26156437, 11239433
- NRP2+PLXNA1: listed by CellChatDB (via LIANA), CellChatDB v2, Cellinker (via LIANA), LIANA consensus; SEMA3 signalling; secreted signaling; PMID 27533782
- NRP2+PLXNA2: listed by CellChatDB (via LIANA), CellChatDB v2, Cellinker (via LIANA), LIANA consensus; SEMA3 signalling; secreted signaling; PMID 27533782
- NRP2+PLXNA3: listed by CellChatDB (via LIANA), CellChatDB v2, Cellinker (via LIANA), LIANA consensus; SEMA3 signalling; secreted signaling; PMID 27533782
- NRP2+PLXNA4: listed by CellChatDB (via LIANA), CellChatDB v2, Cellinker (via LIANA), LIANA consensus; SEMA3 signalling; secreted signaling; PMID 27533782
- PLXNA2 (Plexin-A2): listed by ConnectomeDB2025, NicheNet v2; inferred from the human pair; PMID 11239433
- PLXNA4 (Plexin-A4): listed by NicheNet v2

Ligand: SEMA3F
Protein name: Semaphorin-3F